Curated chemical-gene interactions, Comparative Toxicogenomics Database
Organism: Homo sapiens

The compound results in increased expression of protein:
- CXCL8, VEGFA (PMID 12939465)
- BIRC5 (PMID 15577328)

The compound results in increased expression of mRNA:
- CXCL8, VEGFA (PMID 12939465)
- IRF1 (PMID 17973783)

The compound results in increased secretion of protein:
- CXCL8, VEGFA (PMID 12939465)

The compound results in decreased activity of protein:
- MGMT (PMID 12494480)

The compound results in decreased expression of protein:
- MGMT (PMID 12494480)

Interactions in context:
- APEX1 protein mutant form results in increased susceptibility to the compound (PMID 19470598)
- APEX1 protein results in decreased susceptibility to the compound (PMID 16373707)
- the compound results in increased cleavage of and results in increased activity of CASP3 protein (PMID 17410615)
- TNFSF10 protein promotes the reaction [the compound results in increased cleavage of and results in increased activity of CASP3 protein] (PMID 17410615)
- the compound results in increased cleavage of and results in increased activity of CASP8 protein (PMID 17410615)
- TNFSF10 protein promotes the reaction [the compound results in increased cleavage of and results in increased activity of CASP8 protein] (PMID 17410615)
- [the compound co-treated with IFNA1 protein] results in increased expression of CD38 protein (PMID 11583285)
- [the compound co-treated with IFNA2 protein] results in increased expression of CD38 protein (PMID 14669796)
- the compound promotes the reaction [IFNA1 protein results in increased expression of CD38 protein] (PMID 16078447)
- the compound affects the reaction [IFNA2 protein results in increased expression of CD69 protein] (PMID 17973783)
- [the compound co-treated with IFNA2 protein] results in increased expression of CD69 protein (PMID 14669796)
- [the compound co-treated with Isotretinoin] affects the reaction [IFNA2 protein results in increased expression of CD69 protein] (PMID 17973783)
- CLU protein affects the susceptibility to the compound (PMID 15955107)
- CXCL8 protein results in decreased susceptibility to the compound (PMID 12939465, 15026559, 15123733)
- CYP1A1 protein results in increased metabolism of the compound metabolite (PMID 11751525)
- O(6)-benzylguanine inhibits the reaction [CYP1A1 protein results in increased metabolism of the compound metabolite] (PMID 11751525)
- CYP1A2 protein results in increased metabolism of the compound metabolite (PMID 11751525)
- O(6)-benzylguanine inhibits the reaction [CYP1A2 protein results in increased metabolism of the compound metabolite] (PMID 11751525)
- EPO protein results in decreased susceptibility to the compound (PMID 15743794)
- Isotretinoin promotes the reaction [the compound results in increased expression of IRF1 mRNA] (PMID 17973783)
- MAP3K1 protein modified form results in decreased susceptibility to the compound (PMID 15123733)
- MAPK1 protein modified form results in decreased susceptibility to the compound (PMID 15123733)
- MAPK3 protein modified form results in decreased susceptibility to the compound (PMID 15123733)
- MCL1 protein results in decreased susceptibility to the compound (PMID 12787138)
- MGMT protein affects the susceptibility to the compound (PMID 14562026)
- MGMT protein results in decreased susceptibility to the compound (PMID 10751609, 12170182, 15870882)
- SLC2A1 protein results in decreased susceptibility to the compound (PMID 17520257)
- VEGFA protein results in decreased susceptibility to the compound (PMID 12939465, 15026559, 15123733)

Effects on cell and tissue processes:
- the compound results in increased apoptotic process, in Epidermis (PMID 12787138)
- [TNFSF10 co-treated with the compound] results in increased apoptotic process, in Epidermis, Cell Line, Tumor (PMID 17410615)
- the compound results in decreased ATP biosynthetic process, in Hep G2 Cells (PMID 29407385)
- the compound results in increased cell death, in Skin, Cell Line, Tumor (PMID 27079618)
- the compound results in increased positive regulation of apoptotic process, in Skin, Cell Line, Tumor (PMID 32275922)
- Xylitol promotes the reaction [the compound results in increased positive regulation of apoptotic process], in Skin, Cell Line, Tumor (PMID 32275922)
- [Xylitol results in increased response to antineoplastic agent] which results in increased susceptibility to the compound, in Skin, Cell Line, Tumor (PMID 32275922)

Compound: Dacarbazine (MeSH D003606)
